TXNL1 (thioredoxin-like 1)
Signalling relations curated in SPIKE. Organism: Homo sapiens.

Interacts with: PSMD6 (Y2H) [PMID 17145710, 17353931]